# glycyl endopeptidase
KEGG ortholog K20740
Symbol: PPIV
EC: 3.4.22.25

## Functional classification
- KEGG Orthology (KO) > Brite Hierarchies > Protein families: metabolism > Peptidases and inhibitors
- Enzymes > 3. Hydrolases > 3.4  Acting on peptide bonds (peptidases) > 3.4.22  Cysteine endopeptidases > 3.4.22.25  glycyl endopeptidase
- Peptidases and inhibitors > Cysteine peptidases > Family C1: papain family

## References
- Ritonja A et al. Papaya proteinase IV amino acid sequence. FEBS Lett 258:109-12 (1989) PMID:2591528
